DDT
organism not stated, Comparative Toxicogenomics Database, MeSH D003634

DDT binds to protein:
- ESR1 (PMID 22609851)

DDT affects the activity of protein:
- TSHR (PMID 21466821)

DDT affects the localization of protein:
- TSHR (PMID 21466821)
